Pathway figure: Decoding the significance of TERT gene in Polycystic Ovary Syndrome: From molecular mechanisms to emerging diagnostic and therapeutic strategies
Paper: Decoding the significance of TERT gene in Polycystic Ovary Syndrome: From molecular mechanisms to emerging diagnostic and therapeutic strategies. Piyush Jagdish Balgote, et al. J Ovarian Res. 2026;19(NA). PMC13101303, F11

Caption: The conceptual model illustrates the potential genetic, epigenetic, and therapeutic influences on telomere regulation in PCOS (This figure outlines a hypothetical framework on how genetic factors, such as TERT promoter variants and telomere-associated gene polymorphisms, along with epigenetic mechanisms like DNA methylation and histone modifications, may influence TA and TL in PCOS. It also discusses lifestyle, metabolic, and pharmacological interventions that could improve oxidative stress, inflammation, and insulin resistance in PCOS, though their direct impacts on TERT expression or telomere maintenance remain unproven. The pathways presented are conceptual and should guide future research rather than serve as facts)
